PARP3 (Homo sapiens): relations recorded in HumanCyc
The pairs below are inferred automatically from reactions and complexes. Any citations are for those, not for the pair itself.

PARP3 catalyses a step that precedes the step catalysed by NAMPT [PMID 16783377]; NNMT.
PARP3 controls production of nicotinamide.